NXF5
Organism: Homo sapiens
Identifier: Q9H1B4
Protein name: Nuclear RNA export factor 5

Regulation collected from pathway and interaction resources:
- Binding partners, no direction known: NXF1 [HPRD, SPIKE; PMID 11566096, 16713569]

Intercellular roles and location: intracellular, transmembrane, transmembrane predicted